MNXR104742: Taurocholate transport via bicarbonate countertransport

Reaction: hydrogencarbonate [side 1] + taurocholate [side 2] = hydrogencarbonate [side 2] + taurocholate [side 1]
Mass and charge balanced. Transport between compartments.
Compounds:
- hydrogencarbonate (MNXM1094693; chebi:17544), CHO3, charge -1, SMILES [H]OC(=O)[O-]
- taurocholate (MNXM1104296; chebi:36257), C26H44NO7S, charge -1, SMILES C[C@H](CCC(=O)NCCS(=O)(=O)[O-])[C@H]1CC[C@H]2[C@@H]3[C@H](O)C[C@@H]4C[C@H](O)CC[C@]4(C)[C@H]3C[C@H](O)[C@]12C

The same reaction in each source database:
- BiGG TCHOLAt (Taurocholate transport via bicarbonate countertransport): Taurocholic acid C26H45NO7S [cytosol] + Bicarbonate [extracellular] = Bicarbonate [cytosol] + Taurocholic acid C26H45NO7S [extracellular]
- Rhea 73051: taurocholate(out) + hydrogencarbonate(in) = taurocholate(in) + hydrogencarbonate(out)
- VMH TCHOLAt: Bicarbonate [cytosol] + taurocholate [extracellular] => Bicarbonate [extracellular] + taurocholate [cytosol]
